Caption: The arginine–nitric oxide pathway showing the role of enzymes involved in the arginine metabolism and NO signaling. ASS: argininosuccinate synthetase; ASL: argininosuccinate lyase; CAT-1: cationic amino acid transporter; ARG: arginase; ROS: reactive oxygen species; OTC: ornithine transcarbamylase; eNOS: endothelial nitric oxide synthase; NO: nitric oxide.
Paper: Alterations in lung arginine metabolism in lambs with pulmonary hypertension associated with increased pulmonary blood flow. Shruti Sharma, et al. Vascul Pharmacol. ;51(5-6):359-364. PMC2879580, F1
Pathway figure: The arginine–nitric oxide pathway showing the role of enzymes involved in the arginine metabolism and NO signaling
